Elp2 (elongator acetyltransferase complex subunit 2)
Mus musculus, TRRUST v2

Content: regulatory links found by sentence-based text mining and checked by hand

Activated targets (1):
- Pou5f1 (POU domain, class 5, transcription factor 1): PMID 10692469
